KEL: pathway-derived functional interactions
Reactome functional interaction network. Organism: Homo sapiens.

KEL acts on [catalysis] EDN3.
KEL is functionally linked, without direction, to [same complex] XK.